Drug: Dipyrone (BAN)
KEGG drug D08190
Also called: Metamizole sodium; Vetalgin (TN)

Properties
* Formula: C13H16N3O4S. Na
* Exact mass: 333.0759
* Mol weight: 333.34

Efficacy
* Analgesic, Antipyretic

Class
* Anti-inflammatory
* DG01504  Nonsteroidal anti-inflammatory drug (NSAID)
* DG01947  Anti-inflammatory drug, pyrazolone

Classification
* Anatomical Therapeutic Chemical (ATC) classification > N NERVOUS SYSTEM > N02 ANALGESICS > N02B OTHER ANALGESICS AND ANTIPYRETICS > N02BB Pyrazolones > N02BB02 Metamizole sodium
* Drug groups > Anti-inflammatory > DG01504  Nonsteroidal anti-inflammatory drug (NSAID) > DG01947  Anti-inflammatory drug, pyrazolone > DG00827  Metamizole sodium

Comment
* Pyrazolone derivative
* ATC code: N02BB02
* Chemical structure group: DG00827

Cross-references
* CAS: 68-89-3
* PubChem: 96024880
* ChEBI: 59033
* LigandBox: D08190
* NIKKAJI: J3.529G
